Caption: Transcriptional regulatory interactions controlling trichome development. Activators are connected to their targets by arrows, proteins are indicated as circles in the same color as the corresponding genes. Question marks indicate identities that need yet to be established. Dotted arrows indicate the predicted movement of the small single MYB-repeat proteins TRY, CPC, and ETC1 from one cell to another. A, Two identical epidermal cells prior to either one adopting a trichome identity. B, The cell on the left has entered the trichome pathway while the cell on the right will remain a pavement cell.
Paper: Participation of the Arabidopsis bHLH Factor GL3 in Trichome Initiation Regulatory Events. Kengo Morohashi, et al. Plant Physiol. 2007 Nov;145(3):736-746. PMC2048771, F7
Pathway figure: Transcriptional regulatory interactions controlling trichome development
